MNXR177405: RXN-9088.c

Reaction: 2-oxindole-3-acetate + Glucosylated-Glucose-Acceptors = 1-(2-oxindole-3-acetyl)-beta-D-glucose + a non glucosylated D-glucose acceptor
Not balanced or not checked.
EC numbers: 2.4.1.-

The same reaction in each source database:
- ModelSEED rxn25364 (RXN-9088.c): H+ + 2-indolinone-3-acetate + Glucosylated-Glucose-Acceptors = 1-O-{2-oxoindol-3-ylacetyl)-beta-D-glucopyranoside + Non-Glucosylated-Glucose-Acceptors
